Dual mechanism of action of cardiotonic steroids (ouabain) on Na+/K+‐ATPase (NKA)
Ouabain‐induced hypertension in rats: Mechanisms, variability and translational implications. Priscilla Rodrigues O. Feijó, et al. Exp Physiol. 2026 Mar;111(3). PMC12949147, F1

Dual mechanism of action of cardiotonic steroids (ouabain) on Na+/K+‐ATPase (NKA). The classical mode of ouabain action is the inhibition of NKA in the bulk plasma membrane, which leads to enhanced intracellular Ca2+ concentrations by impairment of Na+/Ca2+‐exchanger (NCX) function. A second mechanism is the triggering of a caveolar NKA‐mediated signalling through Src activation and transactivation of the epidermal growth factor receptor (EGFR), which may stimulate several pathways like mitogen‐activated protein kinase kinase–extracellular signal‐related kinases 1/2 (MEK–ERK1/2), phospholipase C (PLC–inositol trisphosphate (IP3)/protein kinase C (PKC)), and reactive oxygen species (ROS). The Akt–phosphoinositide 3‐kinase (PI3K) pathway was shown to be independent of Src
